L-histidine Biosynthesis

ModelSEED biochemistry holds 14 reactions in this class.

Broader classes: Proteinogenic Amino Acid Biosynthesis; Amino Acid Biosynthesis

Pathways whose reactions all fall in this class (3):
- imidazole-lactate degradation (4 reactions)
- L-histidine biosynthesis (10 reactions)
- L-histidine degradation IV (4 reactions)